superpathway of salicylate degradation

Organisms with evidence: Pseudomonas putida, Pseudomonas reinekei, Cupriavidus pinatubonensis JMP134, Pseudomonas sp. Y2, Escherichia coli str. K-12 substr. MG1655, Pseudomonas knackmussii
Source: MetaCyc
The source copy stores no step order; order and directions below are inferred from shared metabolites.

Steps:
1. 2 H+ + salicylate + oxygen + NADH => catechol + CO2 + H2O + NAD+ (EC 1.14.13.1; SALICYLATE-1-MONOOXYGENASE-RXN)
   enzyme: salicylate monooxygenase, gene not recorded
   enzyme: salicylate hydroxylase, encoded by nahW (Q9ZI64)
   enzyme: salicylate hydroxylase [Pseudomonas putida], encoded by nahG (P23262); cofactors: FAD
   enzyme: salicylate 1-hydroxylase [Pseudomonas reinekei], encoded by salA (Q0VH44)
2. catechol + oxygen => 2 H+ + cis,cis-muconate (EC 1.13.11.1; CATECHOL-12-DIOXYGENASE-RXN)
   enzyme: catechol 1,2-dioxygenase [Pseudomonas putida], encoded by catA (Q9AEQ0)
   enzyme: catechol-1,2-dioxygenase [Pseudomonas reinekei], encoded by catA (A0F0B5)
   enzyme: catechol 1,2-dioxygenase [Pseudomonas reinekei], encoded by salD (Q0VH42)
3. H+ + cis,cis-muconate => (+)-muconolactone (EC 5.5.1.1; MUCONATE-CYCLOISOMERASE-RXN)
   enzyme: (+)-muconolactone cycloisomerase [Pseudomonas reinekei], encoded by salC (Q4KPK2)
   enzyme: 2,5-dihydro-5-oxofuran-2-acetate lyase (decyclizing), gene not recorded (protein chloromuconate cycloisomerase subunit)
   enzyme: muconate cycloisomerase [Pseudomonas reinekei], encoded by catB (A0F0B3), salC (Q4KPK2)
   enzyme: muconate cycloisomerase [Pseudomonas putida], encoded by catB (P08310); cofactors: Mn2+
4. (+)-muconolactone => (4,5-dihydro-5-oxofuran-2-yl)-acetate (EC 5.3.3.4; MUCONOLACTONE-DELTA-ISOMERASE-RXN)
   enzyme: muconolactone isomerase [Ralstonia eutropha], encoded by catC (Reut_A1690)
   enzyme: muconolactone isomerase [Pseudomonas putida], encoded by catC (P00948)
   enzyme: muconolactone isomerase [Pseudomonas reinekei], encoded by catC (A0F0B4)
5. H2O + (4,5-dihydro-5-oxofuran-2-yl)-acetate => H+ + 3-oxoadipate (EC 3.1.1.24; 3-OXOADIPATE-ENOL-LACTONASE-RXN)
   enzyme: β-ketoadipate enol-lactone hydrolase [Pseudomonas putida], encoded by pcaD (Q88N36)
6. succinyl-CoA + 3-oxoadipate <=> succinate + 3-oxoadipyl-CoA (EC 2.8.3.6; 3-OXOADIPATE-COA-TRANSFERASE-RXN)
   enzyme: β-ketoadipate:succinyl CoA transferase [Pseudomonas putida], encoded by pcaI (Q01103) + pcaJ (P0A102)
7. succinyl-CoA + acetyl-CoA <=> 3-oxoadipyl-CoA + coenzyme A (EC 2.3.1.174; RXN-3641)
   enzyme: β-ketoadipyl CoA thiolase, gene not recorded (protein β-ketoadipyl CoA thiolase subunit); inhibited by Cu2+, 5-chloro-4-oxopentanoate (uncompetitive), 2-chloro-3-oxoadipate (uncompetitive), 2-hydroxy-3-oxoadipate (uncompetitive), Zn2+, hydrogen cyanide
   enzyme: 3-oxoadipyl-CoA thiolase [Pseudomonas sp. Y2], encoded by paaJ (Q845J8)
   enzyme: β-ketoadipyl-CoA thiolase [Escherichia coli], encoded by paaJ (b1397); located in cytosol
   enzyme: succinyl-CoA:acetyl-CoA C-succinyltransferase [Pseudomonas putida], encoded by pcaF (Q51956)
   enzyme: beta-ketoadipyl-CoA thiolase [Pseudomonas knackmussii], encoded by pcaF

Genes (13): nahW, nahG, salA, catA, salD, salC, catB, catC, pcaD, pcaI, pcaJ, paaJ, pcaF

Identifier: PWY-6182
Pathway class: Aromatic Compound Degradation
Sub-pathways: salicylate degradation I; 3-oxoadipate degradation; catechol degradation to beta-ketoadipate
Expected taxonomic range: Bacteria
Key reactions: catechol 1,2-dioxygenase
